Reaction catalysed:
- L-tryptophan + FADH2 + chloride + O2 = 7-chloro-L-tryptophan + FAD + 2 H2O
Rhea reactions: L-tryptophan + FADH2 + chloride + O2 = 7-chloro-L-tryptophan + FAD + 2 H2O (RHEA:26494)
Pathways recorded on its proteins:
- Antibiotic biosynthesis (1)

Swiss-Prot proteins (3 in 3 organisms):
- Kutzneria sp. (strain 744): ktzQ (A8CF75)
- Lentzea aerocolonigenes (Lechevalieria aerocolonigenes) (Saccharothrix aerocolonigenes): rebH (Q8KHZ8)
- Pseudomonas fluorescens: prnA (P95480)

This is EC 1.14.19.9, tryptophan 7-halogenase.
Class: Oxidoreductases (EC 1.-.-.-) > Acting on paired donors, with incorporation or reduction of molecular oxygen. The oxygen incorporated need not be derived from O2 (EC 1.14.-.-) > With oxidation of a pair of donors resulting in the reduction of molecular oxygen to two molecules of water (EC 1.14.19.-)
Comments:
- A flavin-dependent halogenase.
- The enzyme from the bacterium Lechevalieria aerocolonigenes catalyzes the initial step in the biosynthesis of rebeccamycin.
- It utilizes molecular oxygen to oxidize the FADH2 cofactor, giving C4a-hydroperoxyflavin, which then reacts with chloride to produce a hypochlorite ion.
- The latter reacts with an active site lysine to generate a chloramine, which chlorinates the substrate.
- Also acts on bromide ion. cf. EC 1.14.19.58 and EC 1.14.19.59.
- Formerly EC 1.14.14.7.
